A compound

[Properties]
* Formula: C29H42N7O19P3S
* Exact mass: 917.1469
* Mol weight: 917.67

[Reactions]
* this compound + Oxygen <=> 3,5-Dihydroxyphenylglyoxylate + CoA (R06624, EC 1.13.11.80)
* 4 Malonyl-CoA <=> this compound + 3 CoA + 4 CO2 + H2O (R06625, EC 2.3.1.246)

[Pathways]
* Biosynthesis of vancomycin group antibiotics (map01055)
* Biosynthesis of secondary metabolites (map01110)

This compound is 3,5-Dihydroxyphenylacetyl-CoA.
KEGG compound C12324

[Cross-references]
* PubChem: 582714
* ChEBI: 31103
* J-GLOBAL: J1.736.341G
